A lipid-related gene of Arabidopsis thaliana (LIPID MAPS Proteome Database).

EC Number: 3.6.3.1
Catalytic Activity: ATP + H(2)O + phospholipid(Side 1) = ADP + phosphate + phospholipid(Side 2).
Function: Involved in transport of phospholipids. {ECO:0000305}.
Similarity: Belongs to the cation transport ATPase (P-type) (TC 3.A.3) family. Type IV subfamily. {ECO:0000305}.
Subcellular Location: Membrane; Multi-pass membrane protein.
Reactome pathways: Ion channel transport; Ion transport by P-type ATPases; Transmembrane transport of small molecules
GO function: ATP binding (IEA); cation-transporting ATPase activity (IEA); magnesium ion binding (IEA); phospholipid-translocating ATPase activity (IEA); zinc ion binding (IDA)
GO component: integral component of membrane (IEA)
Domains: ATPase_P-typ_transduc_dom_A; Cation_transp_P_typ_ATPase; HAD-like domain; P-type ATPase, cytoplasmic domain N; P-type ATPase, phosphorylation site; P-type ATPase, subfamily IV

This is AT1G54280, ATPase E1-E2 type family protein / haloacid dehalogenase-like hydrolase family protein (Arabidopsis thaliana).